Type: small molecule
Organism: Homo sapiens

Curated causal relations that act on it:
- ISYNA1 (Inositol-3-phosphate synthase 1) up-regulates the quantity of [this small molecule] by chemical modification.
  Evidence (PMID 15464731; Homo sapiens): Human myo-inositol 1-phosphate synthase (IP synthase; E.C. 5.5.1.4), encoded by ISYNA1, catalyzes the de novo synthesis of inositol 1-phosphate from glucose 6-phosphate.

Regulated entity: 1D-myo-inositol 1-phosphate
Identifier: CHEBI:18297